Possible Homo sapiens genes, matched automatically to the figure's text: CPT1A, XBP1, STAT3, JAK2
Possible Mus musculus genes, matched automatically to the figure's text: Cpt1a, Xbp1, Stat3, Jak2

Caption: Dose-dependent dual-mode mechanism of QHD in MASLD. Left (Low-dose QHD): QHD activates AMPK, leading to increased PGC-1α and CPT-1 A and promotion of adipose browning (UCP-1↑). In parallel, reduced IRE1α phosphorylation lowers XBP1s and decreases SREBP-1c transcription, prioritizing metabolic correction. Right (High-dose QHD): Under chronic HFD stress, high-dose QHD suppresses Caspase-2, thereby reducing nuclear SREBP-1 and downstream lipogenic enzymes (ACC-1, SCD-1). In addition, inhibition of the JAK2/STAT3 axis lowers IL-6 and TNF-α. These combined effects yield overall ER-stress attenuation, representing pathway-suppression dominance. Bottom panels summarize the clinical implications: low dose favors rapid metabolic regulation and insulin sensitivity (early MASLD), while high dose emphasizes inhibition of synthetic and inflammatory pathways for long-term management
Paper: Qushi huayu decoction dose-dependent inhibition of caspase-2/SREBP-1 in MASLD mice. Qian Liu, et al. Hereditas. 2025;162(NA). PMC12482215, F4
Pathway figure: Dose-dependent dual-mode mechanism of QHD in MASLD
